Biosynthesis Pathways of Pseudaminic Acid (Pse) and Legionaminic Acid (Leg), and Predicted Pathways for 8-epilegionaminic Acid and Acinetaminic Acid
Structural and Biosynthetic Diversity of Nonulosonic Acids (NulOs) That Decorate Surface Structures in Bacteria. Nathan D. McDonald, et al. Trends Microbiol. ;29(2):142-157. PMC7855311, F4

The biosynthesis pathway for both Pse (blue) and Leg (green) acid requires six enzymes to form activated CMP-NulO. The generation of CMP-8-epilegionaminic acid (red) and CMP-acinetaminic acid (orange) was first predicted in Acinetobacter baumannii and has not yet been validated. CMP, cytidine 5’-monophosphate.

Possible Homo sapiens genes, matched automatically to the figure's text: LARP6, HPSE, HMGN4, MATN1
